Relations of Homo sapiens PDE6B in Comparative Toxicogenomics Database, through Pathway Commons
Gene-to-gene relations here were derived automatically, often by joining two papers through a shared chemical. They need not mean that one gene acts on the other.

PDE6B has its expression controlled by NOG [PMID 27188386].
PDE6B is affected by Arsenic [PMID 25304211]; CGP 52608 [PMID 28238834]; acrylamide [PMID 32763439]; benzo[a]pyrene [PMID 27901495]; bis(2-ethylhexyl) phthalate [PMID 31163220]; dorsomorphin [PMID 27188386]; lead(0) [PMID 19921347]; methylmercury chloride [PMID 28001369]; phenylmercury acetate [PMID 27188386]; silicon dioxide [PMID 23806026]; testosterone [PMID 33359661]; tris(2-butoxyethyl) phosphate [PMID 29024780]; valproic acid [PMID 29154799].
PDE6B is in a complex with RORA.